Text mining of the figure suggests these Homo sapiens genes: DECR1, PSMB8, ATP8A2, PLA2G15, ACSS2, ACCS, WDTC1, ADK, APRT, MFAP1

Caption: Schematic representation for increase in flux of MVA pathway by 102a (spt15_Ala101Thr) mutant strain. PHO5- alkaline phosphatase, PHO11, PHO12- acid phosphatase, PHO84, PHO89- high affinity phosphate transporters, PDC6- pyruvate decarboxylase 6, HOR2- glycerol-3-phosphate phosphatase, ALDD- acetaldehyde dehydrogenase, ACS- acetyl CoA synthetase, ATPS- ATP synthase, ADK- adenylate kinase
Paper: Role of phosphate limitation and pyruvate decarboxylase in rewiring of the metabolic network for increasing flux towards isoprenoid pathway in a TATA binding protein mutant of Saccharomyces cerevisiae. Manisha Wadhwa, et al. Microb Cell Fact. 2018;17:152. PMC6149198, F6
Pathway figure: Schematic representation for increase in flux of MVA pathway by 102a (spt15_Ala101Thr) mutant strain
